Relations of Homo sapiens NPIPB1P in Comparative Toxicogenomics Database, through Pathway Commons
This database curates links between chemicals and genes. Its gene-to-gene pairs are inferred by rule, often only because both genes are linked to the same chemical, so the cited papers may not show a direct effect.

NPIPB1P has its expression controlled by INS [PMID 28628672].
NPIPB1P is affected by 3-isobutyl-1-methyl-7H-xanthine [PMID 28628672]; 4,4'-sulfonyldiphenol [PMID 28628672]; bisphenol A [PMID 28628672]; bisphenol F [PMID 28628672]; butanal [PMID 26079696]; dexamethasone [PMID 28628672]; indometacin [PMID 28628672].